MNXR134381: reaction in the MetaNetX namespace

Reaction: diphosphate + 3 H(+) + trichodiene = nerolidyl diphosphate
Mass and charge balanced.
Compounds:
- diphosphate (MNXM11; chebi:33019), HO7P2, charge -3, SMILES [H]OP(=O)([O-])OP(=O)([O-])[O-]
- H(+) (MNXM1; mnx:PROTON), H, charge 1, SMILES [H+]
- trichodiene (MNXM3377; chebi:15861), C15H24, charge 0, SMILES C=C1CCC[C@]1(C)[C@]1(C)CC=C(C)CC1
- nerolidyl diphosphate (MNXM64464; chebi:7525), C15H28O7P2, charge 0, SMILES C=CC(C)(CC/C=C(\C)CCC=C(C)C)OP(=O)(O)OP(=O)(O)O

The same reaction in each source database:
- ModelSEED rxn02658: PPi + H+ + Trichodiene = NPP
